O(2),1,7,9-tetramethylurate (cpd23453) in ModelSEED biochemistry

formula C9H12N4O3, charge 0, mass 224.0; SMILES COc1nc2c(c(=O)n1C)n(C)c(=O)n2C; InChIKey ZVQXCXPGLSBNCX-UHFFFAOYSA-N

Synonyms: O(2),1,7,9-tetramethyluric acid; methylliberine

MetaCyc CPD-12506

Formed in:
- 1,3,7,9-tetramethylurate => O(2),1,7,9-tetramethylurate (rxn21933)
Consumed in:
- H+ + O(2),1,7,9-tetramethylurate + Demethylated-methyl-acceptors <=> O(2),1,9-trimethylurate + Methylated-methyl-acceptors (rxn21934)